Pathway figure: Up-regulation of NCED3 and ABA biosynthesis occur within minutes of a decrease in leaf turgor but AHK1 is not required
Paper: Up-regulation of NCED3 and ABA biosynthesis occur within minutes of a decrease in leaf turgor but AHK1 is not required. Frances C Sussmilch, et al. J Exp Bot. 2017 May 17;68(11):2913-2918. PMC5853609, F3

Caption: A proposed mechanistic model for ABA-mediated stomatal closure in response to increased VPD in angiosperms. At low VPD (left), leaf water potential (ψ l) and turgor pressure are high, and PROTEIN PHOSPHATASE TYPE 2C (PP2C) proteins inhibit the function of the key ABA-signalling pathway, the protein kinase OPEN STOMATA1 (OST1) (). This leaves OST1 incapable of activating the anion channel SLOW ANION CHANNEL 1 (SLAC1) in the guard cell membrane (). When VPD increases (right), transpiration (E) increases, decreasing leaf water potential (ψ l) and leaf turgor pressure. Our results indicate that altered turgor is the likely trigger for rapid up-regulation of NCED3, the rate-limiting step in the ABA-biosynthesis pathway, resulting in an increase in ABA level within 5 min. The speed of this response indicates that the turgor sensor involved is located close to the stomata, and we hypothesise that it is in the mesophyll cells. ABA is transported into the guard cells (enhanced, centre), from the main site of synthesis in the leaf, where it binds with ABA receptors within the PYRABACTIN RESISTANCE 1 (PYR)/PYR1-LIKE (PYL)/REGULATORY COMPONENT OF ABA RECEPTOR (RCAR) family, which alleviate inhibition of OST1 by binding the catalytic site of PP2C proteins (; ). OST1 phosphorylates and thereby activates SLAC1, resulting in a flow of ions and loss of osmotic potential from the guard cells, which deflate, closing the stomatal pore (). (This figure is available in colour at JXB online.)
